AMP biosynthesis via salvage pathway in Frankia casuarinae (strain DSM 45818 / CECT 9043 / HFP020203 / CcI3)

Class: Purine metabolism

Sub-pathway: AMP from adenine
Step 1 of 1: Adenine phosphoribosyltransferase, gene apt (Francci3_1375), UniProt Q2JD90, EC 2.4.2.7
  AMP + diphosphate = 5-phospho-alpha-D-ribose 1-diphosphate + adenine [RHEA:16609]
  Location: Cytoplasm
  Evidence for the pathway: by sequence model
